SynGO synapse annotation of Rps19
GO-CAM causal activity model. Organism: Mus musculus.
Rationale: 14/5/2018 Pim rule: NAS_CPLX_1 rationale: Polyribosomes are present in dendritic spines (PMID:12165474, electron microscopy). RS19 is a generally accepted constituent of the ribosome. No functions of RS19 are known independent from the ribosomal complex. Inference to term 'ribosome (GO:0005840)' part_of 'postsynapse (GO:0098794)' is trivial. C_ref CC: PMID:12165474 (dendritic spine head) P_inf CC: SynGO ID #623 P_inf CC additional: - Bayes et al.(2012), PMID:23071613, TableS1, prep:psd - Collins et al.(2006), PMID:16635246, consensus, prep:psd - Distler et al.(2014), PMID:25211037, Table S1, prep:synapse Complex membership: RS19 protein is a fixed member of the 40S ribosomal subunit complex. - Shown in crystal structure (PMID:28138070, see Fig.1, name: es19) - GO annotations to 'structural constituent of ribosome' (ISO and IEA). Experimental description: Briefly adult mouse brains (2-16 months, 20 animals, 10 g wet weight) were homogenized ... p. 915

Annotated activities:
1. activity of Rps19 [author statement without traceable support: PMID 16452087]
   occurs in: ribosome (part of postsynapse) [PMID 16452087]

Gene products: Rps19